Increased, latency period
Key event 1080, AOP-Wiki

Level of organisation: Individual
Component: process abnormal tumor latency (MP:0010307), action increased
Upstream events: Hyperplasia, Mammary gland; Increased, hyperplasia (mammary gland)
Downstream events: Increased, Adenomas/carcinomas (mammary)

Part of:
- GnRH pulse disruption leading to mammary adenomas and carcinomas in the SD rat. (AOP 168, as key event)
- Anti-dopaminergic activity leading to mammary adenomas and carcinomas in the SD rat (AOP 170, as key event)